Regulon: RhaR regulon
Species: Bacteroides vulgatus ATCC 8482
Database: RegPrecise 3
Biological process: Rhamnose utilization
Effector: Rhamnose
Regulator family: AraC
Regulator locus tag: BVU_0604
Regulog: RhaR - Bacteroidaceae
Regulator type: Transcription factor
Regulation mode: activator
Size: 4 genes in 1 operons
Method: comparative genomics reconstruction; positions are relative to the first gene's start codon

Regulated operons:
Operon rhaB-rhaA-rhaT-rhaD
  Site: CCAAATC-(14)-TCAAAAA at -99 (score 7.1)
  rhaB (BVU_0595): Rhamnulokinase (EC 2.7.1.5)
  rhaA (BVU_0596): L-rhamnose isomerase (EC 5.3.1.14)
  rhaT (BVU_0597): L-rhamnose-proton symporter
  rhaD (BVU_0598): Rhamnulose-1-phosphate aldolase (EC 4.1.2.19)
